VEGFD (c-fos induced growth factor (vascular endothelial growth factor D))
Signalling relations curated in SPIKE. Organism: Homo sapiens.

- Upstream: HNF4A regulates (effect not stated) VEGFD by transcription regulation [Schafer 2008, PMID 18199540]